Regulon: MurR regulon
Species: Lactobacillus acidophilus NCFM
Database: RegPrecise 3
Biological process: N-acetylmuramate utilization
Effector: N-acetylmuramate-6-phosphate
Regulator family: RpiR
Regulator locus tag: LBA1702
Regulog: MurR - Lactobacillaceae
Regulator type: Transcription factor
Size: 4 genes in 1 operons
Method: comparative genomics reconstruction; positions are relative to the first gene's start codon

Regulated operons:
Operon murP-murQ-murX-murR
  Site: ATGAAATATTGTTACTT at -39 (score 6.2)
  murP (LBA1705): MurNAc-specific PTS system, EIIBC component
  murQ (LBA1704): N-acetylmuramic acid 6-phosphate etherase (EC 4.2.-.-)
  murX (LBA1703): Predicted outer membrane protein
  murR (LBA1702): N-acetylmuramate utilization transcriptional regulator MurR, RpiR family
